RAG1 (recombination activating gene 1)
Signalling relations curated in SPIKE. Organism: Homo sapiens.

Member of: RAG1-RAG2 (complex)
Downstream: RAG1 activates (+) DSB [Helmink 2011, PMID 21160476]
Interacts with: KPNA1 (IP) [PMID 8052633, 16713569]; CRK [PMID 17474147]; PLCG1 [PMID 17474147]; NCK1 [PMID 17474147]; AHSA1 [PMID 17474147]